# cg2942 regulon

Organism: Corynebacterium glutamicum ATCC 13032
Source: CoryneRegNet 7

Activated targets (1):
- cg2941: predicted
